Relations of Homo sapiens MIR92A1 in Comparative Toxicogenomics Database, through Pathway Commons

MIR92A1 is affected by (-)-citrinin [PMID 30428381]; Licochalcone B [PMID 33647349]; arsenic trichloride [PMID 21750348]; arsenite(3-) [PMID 22728250]; berberine [PMID 29687521]; birabresib [PMID 30076183]; galaxolide [PMID 34687775]; hydrogen peroxide [PMID 26339600]; sodium arsenite [PMID 29207610]; solanine [PMID 34655286].